Text mining of the figure suggests these Mus musculus genes: Atr, Fasl, Fas

Caption: Proposed model of Fas-mediated death of photoreceptors under light stress. Intense and prolonged light causes damage of photoreceptors by photo-oxidative stress via generation of ROS. The toxic all-trans retinal (ATR) and retinal derivatives generated during photoisomerization of the chromophore 11-cis retinal also render photoreceptors vulnerable to death. Early damaged photoreceptors can have disorganized outer segments, followed by their reduction and loss. Eventual death of photoreceptors can be executed by apoptosis through the “intrinsic” pathway as shown. Necrosis as demonstrated in this study and activation of the scavenging pathway by autophagy also are involved. We also demonstrate that apoptosis in photoreceptors under light stress occurs through the “extrinsic” FasL/Fas pathway involving activation of downstream caspases. While inhibition of caspases or Fas can prevent apoptosis by light, it simultaneously induces secondary cell death by necroptosis.
Paper: Fas Ligand-Fas Signaling Participates in Light-Induced Apoptotic Death in Photoreceptor Cells. Qing Chang, et al. Invest Ophthalmol Vis Sci. 2012 Jun;53(7):3703-3716. PMC3660862, Figure 9
Pathway figure: Proposed model of Fas-mediated death of photoreceptors under light stress
